CRYBG1 (Homo sapiens): relations recorded in Comparative Toxicogenomics Database
This database curates links between chemicals and genes. Its gene-to-gene pairs are inferred by rule, often only because both genes are linked to the same chemical, so the cited papers may not show a direct effect.

CRYBG1 has its expression controlled by NOG [PMID 27188386].
CRYBG1 is affected by 1-chloro-2,4-dinitrobenzene; 17beta-estradiol [PMID 21185374]; 2,3,7,8-tetrachlorodibenzodioxine [PMID 18691609, 19770486, 19933214, 20106945, 21632981, 26290441 and 1 more]; 4,4'-sulfonyldiphenol [PMID 31601247]; BKM120 [PMID 36139627]; Lactic Acid [PMID 30851411]; Licochalcone B [PMID 33647349]; Resveratrol [PMID 23557933]; S-(1,2-dichlorovinyl)-L-cysteine [PMID 35811015]; aflatoxin B1 [PMID 27153756]; aldehyde [PMID 25014914]; all-trans-retinoic acid [PMID 21934132]; azathioprine [PMID 22623647]; belinostat [PMID 26272509, 27188386]; benzene [PMID 19162166]; benzo[a]pyrene [PMID 27901495]; bisphenol A [PMID 25181051, 29275510, 31601247]; butanal [PMID 26079696]; cadmium dichloride [PMID 26472689]; chromium atom [PMID 21437242]; cisplatin [PMID 27392435]; copper(II) oxide [PMID 25470785]; copper(II) sulfate [PMID 19549813]; cyclosporin A [PMID 25562108, 27989131]; dexamethasone [PMID 12782123].
CRYBG1 is affected by dorsomorphin [PMID 27188386]; entinostat [PMID 26272509, 27188386]; fonofos [PMID 22847954]; fulvestrant [PMID 31601247]; hexadecanoic acid [PMID 28073184]; hydrogen peroxide [PMID 20044591]; lipopolysaccharide [PMID 35811015]; panobinostat [PMID 26272509, 27188386]; paracetamol [PMID 21420995, 33387578]; parathion [PMID 22847954]; pentanal [PMID 26079696]; potassium chromate [PMID 22714537]; propanal [PMID 26079696]; quercetin [PMID 21632981]; sodium arsenite [PMID 28589171]; sotorasib [PMID 36139627]; terbufos [PMID 22847954]; trametinib [PMID 36139627]; trichostatin A [PMID 24935251]; urethane [PMID 28818685]; valproic acid [PMID 19101580, 23179753, 24383497, 24935251, 25979313, 26272509 and 3 more].